validoxylamine A 7'-phosphate phosphatase
EC 3.1.3.101
Class: Hydrolases > Acting on ester bonds > Phosphoric-monoester hydrolases
Systematic name: validoxylamine-A 7'-phosphate phosphohydrolase
Also called: vldH (gene name)

Reaction
  validoxylamine A 7'-phosphate + H2O = validoxylamine A + phosphate

Reactions in KEGG
  Validoxylamine A 7'-phosphate + H2O <=> Validoxylamine A + Orthophosphate (R11240)

Substrates
  validoxylamine A 7'-phosphate; H2O

Products
  validoxylamine A; phosphate

Pathways
  Acarbose and validamycin biosynthesis (map00525)
  Metabolic pathways (map01100)
  Biosynthesis of secondary metabolites (map01110)

Comment
  The enzyme, characterized from the bacterium Streptomyces hygroscopicus subsp. limoneus, is involved in the biosynthesis of the antifungal agent validamycin A.

Orthologs
  validoxylamine A 7'-phosphate phosphatase (vldH, K20437)

History
  EC 3.1.3.101 created 2016

References
  Asamizu S et al. Pseudoglycosyltransferase catalyzes nonglycosidic C-N coupling in validamycin a biosynthesis. J Am Chem Soc 133:12124-35 (2011) PMID:21766819
